Kinetic measurements of one enzymatic reaction
Saccharomyces cerevisiae: diphosphoinositol-polyphosphate diphosphatase (EC 3.6.1.52), SIW14 (P53965). Source: Structural and biochemical characterization of Siw14: A protein-tyrosine phosphatase fold that metabolizes inositol pyrophosphates (PMID 29540476).
  forward direction; recombinant; 30 °C; concentration(5-Diphospho-1D-myo-inositol 1,3,4,6-tetrakisphosphate) 1.3e-06 to 8e-05 M, Km(5-Diphospho-1D-myo-inositol 1,3,4,6-tetrakisphosphate) 5.68e-05 ± 5.1e-06 M, kcat 0.77 ± 0.03 s^-1, kcat/Km(5-Diphospho-1D-myo-inositol 1,3,4,6-tetrakisphosphate) 1.4e+04 M^-1 s^-1

Reaction: H2O + 5-Diphospho-1D-myo-inositol 1,3,4,6-tetrakisphosphate <-> Phosphate + 1D-myo-Inositol 1,3,4,5,6-pentakisphosphate (SABIO-RK)